Organisms with evidence: Ricinus communis
Source: PlantCyc 17.0

Reactions in order:
1. oleoyl-CoA + a glycerolipid <=> a [glycerolipid]-oleate + coenzyme A (EC 2.3.1.23)
   enzyme: lysophospholipid oleoyltransferase [Arabidopsis thaliana], encoded by LPLAT1 (AT1G12640); evidence: PMID 18154737, 22233193, 24189065. Note: Acyl-CoA:lysophospholipid acyltransferase (LPLAT) enzymes have central roles in acyl editing of phospholipids. These enzymes catalyze acyl exchange between acyl-CoA and position sn-2 of several phospholipids. The LPLAT1 gene of Arabidopsis thaliana encodes an enzyme that interacts with several phopholipids, including sn-phosphatidylcholin (PC), phosphatidylethanolamine (PE), and phosphatidylserine (PS). It can also interact with phosphatidylglycerol (PG) in vitro. In the forward reaction the enzyme incorporates acyl-CoAs into lysophospholipids, where they are often subject to further desaturation. In the reverse direction the enzyme releases the polyunsaturated acyl-CoAs, enabling their incorporation into diacylglycerol and triacylglycerol via the Kennedy pathway. The forward reaction involves the breaking of a thioester bond and forming an oxygen ester, and is strongly exothermic. Thus equilibrium of the LPCAT reaction favors the forward direction, and the reverse reaction requires that the pool sizes of acyl-CoAs is very small. The LPLAT1 gene of Arabidopsis thaliana was cloned and expressed in yeast and characterized biochemically in microsomal preparations of the cells. In the forward direction the enzyme showed a preference for C18-unsaturated acyl-CoAs, and was able to acylate both sn positions of PC, with a preference for the sn-2 position. When acting in the reverse direction, the enzyme had similar activity with sn-2-bound oleoyl, linoleoyl, and linolenoyl groups. It catalyzed the removal of a ricinoleoyl group 4–6-fold faster.
2. a [glycerolipid]-oleate + dioxygen + 2 ferrocytochrome b5 + 2 H+ => a [glycerolipid]-ricinoleate + H2O + 2 ferricytochrome b5 (EC 1.14.18.4)
   enzyme: oleate 12-hydroxylase [Physaria lindheimeri], encoded by AH12. Note: Utilizing the nucleotide sequence of the oleate 12-hydroxylase:desaturase from Physaria fendleri and employing the genomic DNA from Physaria lindheimeri (synonym Physaria lindheimeri) the homolog gene encoding a oleate 12-hydroxylase (AH12) was identified in Physaria lindheimeri. Physaria lindheimeri AH12 had a sequence similarity of 91% to the Physaria fendleri bifunctional oleate 12-hydroxylase:desaturase. The molecular function as an oleate 12-hydroxylase of AH12 was shown by expressing the gene in transgenic fad2/fae1 Arabidopsis plants which then accumulated hydroxylated fatty acids. In addition, the expression of AH12 in yeast which is unable to produce hydroxylated fatty acids resulted in the accumulation of 18:1-OH (ricinoleic acid). It could be demonstrated that the Physaria lindheimeri AH12 had predominantly 12-hydroxylase and only negligible desaturase activity. The site-directed mutation of an single amino acid present in all plant 12-hydroxylases but absent in the corresponding desaturases did not change the hydroxylase:desaturase ratio indicating that the catalytic activity is not dependent on a specific amino acid residue.
   enzyme: oleoyl-lipid 12-hydroxylase [Physaria fendleri], encoded by AH12; evidence: PMID 9680976. Note: Utilizing the nucleotide sequence of the oleate 12-hydroxylase from Ricinus communis (castor bean), the homologous gene (AH12) was identified from seeds of Physaria fendleri. AH12 has a sequence similarity of 81% to FAD2 from Arabidopsis (which encodes a desaturase) and 71% identity to the castor bean gene, suggesting that the enzyme may have both hydroxylase and desaturase activity. The molecular function of AH12 as an oleate 12-hydroxylase was shown by expressing the gene in transgenic Arabidopsis plants which then accumulated hydroxylated fatty acids. In addition, the expression of AH12 in transgenic Brassica napus seeds which are unable to produce hydroxylated fatty acids resulted in the accumulation of 18:1-OH (ricinoleic acid) and 18:2-OH (densipolic acid) monohydroxylated fatty acids. The molecular function as a Δ15-desaturase could be demonstrated in fad2-3 mutant transgenic Arabidopsis which were unable to produce desatured hydroxylated acids. The expression of AH12 caused the accumulation of 18:2-OH fatty acids and a general elevation of hydroxylated fatty acids. The expression of AH12 also partially rescued the mutant phenotype of the fad2-3 Arabidopsis mutant indicating its bifunctionality as hydroxylase:desaturase. Both activities could also be directly measured in root extracts of transgenic Arabidopsis plants (desaturase 0.023 pmol/mg/min; hydroxylase 0.011 pmol/mg/min. It has been shown for the FAD2 enzyme from Arabidopsis thaliana that cytochrome b5 serves as the electron donor [PMID 17227547, 22384013]. However, no direct study of the electron donor for the enzyme from Physaria fendleri has been performed so far.
   enzyme: oleate 12-hydroxylase [Ricinus communis], encoded by FAH12; evidence: PMID 9085577. Note: A cDNA clone was isolated from seeds of ricinus communis. The cDNA was recombinantly expressed in transgenic arabidopsis and Nicotiana. The cDNA encodes a gene named FAH12 it has 67% identity with arabodopsis oleate 12 desaturase. The protein sequence has 3 histidine rich motifs which are conserved across all membrane bound desaturases. The enzyme is specificaly expressed in seeds and where the product ricinoleic acid accumulates.
3. a [glycerolipid]-ricinoleate + dioxygen + a ferrocytochrome b5 + H+ => a [glycerolipid]-densipolate + H2O + a ferricytochrome b5 (EC 1.14.19.25)
   no enzyme is linked to this step in the database
4. a [glycerolipid]-densipolate + coenzyme A <=> densipoloyl-CoA + a glycerolipid (EC 2.3.1.23)
   no enzyme is linked to this step in the database
5. densipoloyl-CoA + malonyl-CoA + H+ => 3-oxoauricoloyl-CoA + coenzyme A + CO2 (EC 2.3.1.199)
   no enzyme is linked to this step in the database
6. 3-oxoauricoloyl-CoA + NADPH + H+ => (3R)-hydroxy-auricoloyl-CoA + NADP+ (EC 1.1.1.330)
   no enzyme is linked to this step in the database
7. (3R)-hydroxy-auricoloyl-CoA => (2E,11Z,14R,17Z)-14-hydroxy-icosa-2,11,17-trienoyl-CoA + H2O (EC 4.2.1.134)
   no enzyme is linked to this step in the database
8. (2E,11Z,14R,17Z)-14-hydroxy-icosa-2,11,17-trienoyl-CoA + NADPH + H+ => auricoloyl-CoA + NADP+ (EC 1.3.1.93)
   no enzyme is linked to this step in the database
9. auricoloyl-CoA + a glycerolipid <=> a [glycerolipid]-auricolate + coenzyme A (EC 2.3.1.23)
   no enzyme is linked to this step in the database
10. a [glycerolipid]-ricinoleate + coenzyme A <=> ricinoleoyl-CoA + a glycerolipid (EC 2.3.1.23)
   no enzyme is linked to this step in the database
   follows step 2
11. ricinoleoyl-CoA + malonyl-CoA + H+ => 3-oxo-lesqueroloyl-CoA + coenzyme A + CO2 (EC 2.3.1.199)
   no enzyme is linked to this step in the database
12. 3-oxo-lesqueroloyl-CoA + NADPH + H+ => 3R-hydroxy-lesqueroloyl-CoA + NADP+ (EC 1.1.1.330)
   no enzyme is linked to this step in the database
13. 3R-hydroxy-lesqueroloyl-CoA => trans-lesqueroloyl-CoA + H2O (EC 4.2.1.134)
   no enzyme is linked to this step in the database
14. trans-lesqueroloyl-CoA + NADPH + H+ => lesqueroloyl-CoA + NADP+ (EC 1.3.1.93)
   no enzyme is linked to this step in the database
15. lesqueroloyl-CoA + a glycerolipid => a [glycerolipid]-lesquerolate + coenzyme A (EC 2.3.1.23)
   no enzyme is linked to this step in the database
16. oleoyl-CoA + malonyl-CoA + H+ => (11Z)-3-oxoicosa-11-enoyl-CoA + CO2 + coenzyme A (EC 2.3.1.199)
   enzyme: 3-oxo-(11Z)-icos-11-enoyl-CoA synthase [Arabidopsis thaliana], encoded by FAE1 (AT4G34520); evidence: PMID 11341960, 7734965, 9263455, 9211877, 16765910, 16449229, 12135493. Note: The seeds of Arabidopsis thaliana contain approximately 28% (w/w of total fatty acids) of very-long-chain fatty acids (VLCFAs), and the most common of those is gondoate (20:1). VLCFAs are synthesized as acyl-CoAs by the endoplasmic reticulum-localized elongase multiprotein complex. The so-called "condensing enzymes" are components of the elongase complex that catalyze the first reaction of the elongase cycle in which the two carbons that originate from malonyl-CoA are condensed to the growing acyl-CoA moiety. Studies have shown that in yeast two different condensing enzymes participate in the elongase complex, each with different specificity for the length of the acyl moiety. In Arabidopsis thaliana there appear to be even more enzymes that fulfil this role. 20 putative genes encoding for such enzymes have been identified. The FAE1 gene from Arabidopsis thaliana encodes a seed-specific elongase condensing enzyme that acts in conjunction with the 3-keto and trans-2,3-enoyl reductases of the elongase system. The enzyme was expressed in Saccharomyces cerevisiae as a His6-N-terminal fusion protein, solubilized, and purified to near homogeneity. The enzyme is active on both saturated and mono-unsaturated acyl-CoAs of 16 and 18 carbons, but its preferred substrate is oleoyl-CoA (C18:1), resulting in the production of CPD-14291 (C20:1) at the end of the cycle ((13Z)-docosenoyl-CoA (C22:1) is a minor product) [PMID 9263455, 12135493, 16765910]. Even though FAE1 is not homologous to the G-15115 and G-15116 enzymes from yeast, expression of the Arabidopsis gene in yeat rescues the lethality of an G-15115/G-15116 yeast double mutant. Introduction of FAE1 alone into tissues of Arabidopsis and tobacco where significant quantities of VLCFAs are not found naturally was sufficient for the production and accumulation of VLCFAs [PMID 9263455].
17. (11Z)-3-oxoicosa-11-enoyl-CoA + NADPH + H+ => 3R-hydroxy-(11Z)-eicos-11-enoyl-CoA + NADP+ (EC 1.1.1.330)
   no enzyme is linked to this step in the database
18. 3R-hydroxy-(11Z)-eicos-11-enoyl-CoA => (2E,11Z)-icosa-2,11-dienoyl-CoA + H2O (EC 4.2.1.134)
   no enzyme is linked to this step in the database
19. (2E,11Z)-icosa-2,11-dienoyl-CoA + NADPH + H+ => (11Z)-icosenoyl-CoA + NADP+ (EC 1.3.1.93)
   no enzyme is linked to this step in the database
20. (11Z)-icosenoyl-CoA + a glycerolipid <=> a [glycerolipid]-(11Z)-eicosenoate + coenzyme A (EC 2.3.1.23)
   no enzyme is linked to this step in the database
21. a [glycerolipid]-(11Z)-eicosenoate + a ferrocytochrome b5 + dioxygen + H+ => a [glycerolipid]-lesquerolate + a ferricytochrome b5 + H2O (EC 1.14.18.4)
   enzyme: oleate 12-hydroxylase [Ricinus communis], encoded by FAH12; evidence: PMID 9085577. Note: A cDNA clone was isolated from seeds of ricinus communis. The cDNA was recombinantly expressed in transgenic arabidopsis and Nicotiana. The cDNA encodes a gene named FAH12 it has 67% identity with arabodopsis oleate 12 desaturase. The protein sequence has 3 histidine rich motifs which are conserved across all membrane bound desaturases. The enzyme is specificaly expressed in seeds and where the product ricinoleic acid accumulates.
22. a [glycerolipid]-lesquerolate + dioxygen + a ferrocytochrome b5 + H+ => a [glycerolipid]-auricolate + H2O + a ferricytochrome b5 (EC 1.14.19.25)
   no enzyme is linked to this step in the database
   follows step 15

Genes (4): LPLAT1, AH12, FAH12, FAE1

The pathway described above is: hydroxylated fatty acid biosynthesis (plants)

Identifier: PWY-6433
Pathway class: Hydroxylated Fatty Acid Biosynthesis
Expected taxonomic range: Viridiplantae
References: PMID 9085577, 7624314

Summary:
Plant oils contribute to the calorie intake of humans and animal. Vegetable oils are extracted from a number of plant sources, soybean oil accounts for nearly 68% of vegetable oil production in the US. Apart from the major use as food, plant oils have several industrial uses. Lauric acid from coconut oil is extensively used in the manufacture of soaps and detergents. The kinds of fatty acid composition in different seed oils determine the quality and use of the oil. Plants contain significant amounts of 2 hydroxy fatty acids in their spingolipids. In ricinus communis which is the source of castor oil contains almost 90% ricinoleic acid D-(-)12-hydroxy-octadec-cis-9-enoic acid. The fungus Claviceps purpurea which yields Ergot hydroxy fatty acids are found as esterifed to glycerol in triacylglycerols. These extend the ricinoleate molecules through the ester bonds and these lipids are referred to as estolids. Ricinoleic acid (12-hydroxyoctadecenoic acid) has large scale production for its in a variety of compounds. Pyrolyzation of ricinoleic acid yields sebacic acid which is used to produce some types of nylon. Sebacic acid also finds use as high temp greases for jet engines. Ricinoleic acid occurs throughout the plant kingdom, close relatives of some plants however, are not able to synthesize ricinoleate this indicates the the ability of synthesize ricinoleate has had multiple indipendent origins during evolution. Studies have shown that this enzyme shares homology with fatty acyl desaturase [PMID 7624314].
